# GabR regulon

Organism: Delftia acidovorans SPH-1
Source: RegPrecise 3
Regulator type: Transcription factor
Size: 2 genes in 1 operons
Method: comparative genomics reconstruction; positions are relative to the first gene's start codon

Regulated operons:
- gabT-gabD. Site: ATTGGCAC-(16)-GATGGCTC-(8)-GAACCAAT at -97 (score 12.8). Genes: gabT (Daci_5049): Gamma-aminobutyrate:alpha-ketoglutarate aminotransferase (EC 2.6.1.19); gabD (Daci_5050): Succinate-semialdehyde dehydrogenase [NADP+] (EC 1.2.1.16).

Biological process: Gamma-aminobutyrate utilization
Effector: Gamma-aminobutyric acid
Regulator family: GntR/MocR
Regulator locus tag: Daci_5048
Regulog: GabR - Comamonadaceae
